A human signalling or metabolic network element (an asterisk marks a variant)

## Definition
Norepinephrine -> ADRA2 -> (GNAI,GNAO) -| ADCY

## Steps
1. Norepinephrine (L-Noradrenaline) activates ADRA2 (ADRA2A, ADRA2B, ADRA2C).
2. ADRA2 activates (GNAI,GNAO) (((GNAI1, GNAI2, GNAI3), GNAO1)).
3. (GNAI,GNAO) inhibits ADCY (ADCY1, ADCY2, ADCY3, ADCY4, ADCY5, ADCY6, ADCY7, ADCY8, ADCY9).

## Metabolites
L-Noradrenaline (C00547)

## Genes
ADRA2A; adrenoceptor alpha 2A (GeneID 150)
ADRA2B; adrenoceptor alpha 2B (GeneID 151)
ADRA2C; adrenoceptor alpha 2C (GeneID 152)
GNAI1; G protein subunit alpha i1 (GeneID 2770)
GNAI2; G protein subunit alpha i2 (GeneID 2771)
GNAI3; G protein subunit alpha i3 (GeneID 2773)
GNAO1; G protein subunit alpha o1 (GeneID 2775)
ADCY1; adenylate cyclase 1 (GeneID 107)
ADCY2; adenylate cyclase 2 (GeneID 108)
ADCY3; adenylate cyclase 3 (GeneID 109)
ADCY4; adenylate cyclase 4 (GeneID 196883)
ADCY5; adenylate cyclase 5 (GeneID 111)
ADCY6; adenylate cyclase 6 (GeneID 112)
ADCY7; adenylate cyclase 7 (GeneID 113)
ADCY8; adenylate cyclase 8 (GeneID 114)
ADCY9; adenylate cyclase 9 (GeneID 115)

Name of this network: Norepinephrine-ADRA2-GNAI/O signaling pathway
KEGG network element N01903, Homo sapiens
Type: Reference

## Network maps
Neuroactive ligand signaling (nt06544)

## Pathways
Neuroactive ligand signaling (hsa04082)

## References
Ranjbar-Slamloo Y and Fazlali Z. Dopamine and Noradrenaline in the Brain; Overlapping or Dissociate Functions? Front Mol Neurosci 12:334 (2019) PMID:32038164
Chhatar S and Lal G. Role of adrenergic receptor signalling in neuroimmune communication. Curr Res Immunol 2:202-217 (2021) PMID:35492402
